Type: natural product, approved drug

Targets:
1. Kv4.3 [Kcnd3] (channel blocker; pIC50 7.4; rat; PMID 10973847)
2. nicotinic acetylcholine receptor α10 subunit [CHRNA10] (antagonist, selective; human; α9α10)
3. nicotinic acetylcholine receptor α3 subunit [CHRNA3] (agonist; pKi 5.8; human; α3β4; PMID 32026697)
4. nicotinic acetylcholine receptor α4 subunit [CHRNA4] (agonist; pKi 8.7; human; α4β2; PMID 32026697)
5. nicotinic acetylcholine receptor α9 subunit [CHRNA9] (antagonist, selective; human; (α9)5)
6. nicotinic acetylcholine receptor α9 subunit [CHRNA9] (antagonist, selective; human; α9α10)
7. TRPA1 [TRPA1] (activator, activation, non-selective; pEC50 4.8; human; non-covalent; PMID 19749751)

Ligand: nicotine